6-(L-Cystein-S-yl)-6-deoxy-5'-guanylate <=> 6-Thioguanosine monophosphate + Dehydroalanine
KEGG reaction R13696

## Equation
6-(L-Cystein-S-yl)-6-deoxy-5'-guanylate <=> 6-Thioguanosine monophosphate + Dehydroalanine

## Enzymes
  6-(L-cystein-S-yl)-6-deoxy-5'-guanylate lyase (EC 4.4.1.46)

## Comment
  a part of multi-step reaction
  ec 4.4.1.46  (see R13697, R13696+R11099+R11100)
